UDP-N-acetyl-alpha-D-quinovosamine dehydrogenase
EC 1.1.1.426
Class: Oxidoreductases > Acting on the CH-OH group of donors > With NAD+ or NADP+ as acceptor
Systematic name: UDP-N-acetyl-alpha-D-quinovosamine:NAD(P)+ 4-dehydrogenase
Also called: wbpV (gene name); wreQ (gene name)

Reaction:
UDP-N-acetyl-alpha-D-quinovosamine + NAD(P)+ = UDP-2-acetamido-2,6-dideoxy-alpha-D-xylohex-4-ulose + NAD(P)H + H+

Reactions in KEGG:
UDP-2-acetamido-4-dehydro-2,6-dideoxyglucose + NADPH + H+ <=> UDP-2-acetamido-2,6-dideoxy-alpha-D-glucose + NADP+ (R12556)
UDP-2-acetamido-4-dehydro-2,6-dideoxyglucose + NADH + H+ <=> UDP-2-acetamido-2,6-dideoxy-alpha-D-glucose + NAD+ (R12760)

Substrates:
UDP-N-acetyl-alpha-D-quinovosamine; NAD+; NADP+

Products:
UDP-2-acetamido-2,6-dideoxy-alpha-D-xylohex-4-ulose; NADH; NADPH; H+

Pathways:
O-Antigen nucleotide sugar biosynthesis (map00541)
Metabolic pathways (map01100)

Comment:
The enzyme participates in the biosynthesis of N-acetyl-alpha-D-quinovosamine, a 6-deoxy sugar that is present in the O antigens of many Gram-negative bacteria, including Pseudomonas aeruginosa serotypes O6 and O10, Rhizobium etli, and Brucella abortus.

Orthologs:
UDP-N-acetyl-alpha-D-quinovosamine dehydrogenase (wbpV, wreQ, K24310)

History:
EC 1.1.1.426 created 2021

References:
Belanger M et al. Functional analysis of genes responsible for the synthesis of the B-band O antigen of Pseudomonas aeruginosa serotype O6 lipopolysaccharide. Microbiology 145 ( Pt 12):3505-21 (1999) PMID:10627048
Forsberg LS et al. Genetic locus and structural characterization of the biochemical defect in the O-antigenic polysaccharide of the symbiotically deficient Rhizobium etli mutant, CE166. Replacement of N-acetylquinovosamine with its hexosyl-4-ulose precursor. J Biol Chem 278:51347-59 (2003) PMID:14551189
Li T et al. In vitro biosynthesis and chemical identification of UDP-N-acetyl-d-quinovosamine (UDP-d-QuiNAc). J Biol Chem 289:18110-20 (2014) PMID:24817117
